Gnat2, Gnat1 mouse PMID:20844144
GO-CAM causal activity model. Organism: Mus musculus.

Activities:
1. activity of Gnat1 [mutant phenotype: PMID 20844144]
   is causally upstream of or within visual behavior [mutant phenotype: PMID 20844144]
2. activity of Gnat2 [mutant phenotype: PMID 20844144]
   is causally upstream of or within visual behavior [mutant phenotype: PMID 20844144]
3. activity of Gnat1 [mutant phenotype: PMID 20844144]
   is causally upstream of or within response to light intensity [mutant phenotype: PMID 20844144]
4. activity of Gnat2 [mutant phenotype: PMID 20844144]
   is causally upstream of or within response to light intensity [mutant phenotype: PMID 20844144]

Gene products: Gnat1, Gnat2